# AMH
Organism: Homo sapiens
Identifier: P03971
Protein name: Anti-Muellerian hormone

Regulation collected from pathway and interaction resources:
AMHR2 (Anti-Muellerian hormone type-2 receptor) acts on AMH [HINT, HPMR, HPRD, PhosphoPoint, Wang; PMID 34155118, 7997230, 8889695]
EGFR (Epidermal growth factor receptor) activates AMH [HPRD, PhosphoPoint, Wang; PMID 8596488]
FOXL2 (Forkhead box protein L2) inhibits AMH [SPIKE; PMID 17728319]
SOX9 (Transcription factor SOX-9) acts on AMH [SPIKE; PMID 9774680]
Signalling regulators without a cited paper, each inhibits AMH: CHRD, NOG [Wang]
Signalling regulators without a cited paper, each activates AMH: NR5A1 [Wang]
NR5A1 (Steroidogenic factor 1) induces transcription of AMH [ExTRI, NTNU.Curated, TFactS, TRRUST, DoRothEA confidence A; PMID 10446911, 10677509, 10741423, 11259267, 11518812, 12151099, 12732652, 12907682, 12917325, 13678390, 15383177, 15829514, 16806847, 21220346, 9059565, 9774680]
GATA4 (Transcription factor GATA-4) induces transcription of AMH [ExTRI, NTNU.Curated, TFactS, TRRUST, DoRothEA confidence D; PMID 10446911, 10677509, 11097782, 11259267, 11518812, 12732652, 12907682, 15383177, 18445271, 21220346]
SOX9 (Transcription factor SOX-9) induces transcription of AMH [ExTRI, KEGG, NTNU.Curated, TFe, TRRUST, DoRothEA confidence A; PMID 11097782, 11259267, 12732652, 14689607, 21187121, 24705165, 9707325, 9774680]
WT1 (Wilms tumor protein) induces transcription of AMH [ExTRI, NTNU.Curated, RegNetwork, TRED, TRRUST, DoRothEA confidence A; PMID 10741423, 11097782, 11259267, 12151099, 12732652, 12855602, 15383177, 18445271]
NR0B1 (Nuclear receptor subfamily 0 group B member 1) activates (majority of sources) or inhibits AMH [ExTRI, NTNU.Curated, TRRUST, DoRothEA confidence D; PMID 11259267, 11990799, 12732652, 13678390, 15829514]
ESR2 (Estrogen receptor beta) induces transcription of AMH [ExTRI, NTNU.Curated; PMID 13678390, 22689696]
NFKB1 complex induces transcription of AMH [ExTRI, TRRUST; PMID 12917325, 15383177]
NFKB1+NFKB2 complex induces transcription of AMH [ExTRI, TRRUST; PMID 12917325, 15383177]
NFKB1+REL complex induces transcription of AMH [ExTRI, TRRUST; PMID 12917325, 15383177]
NFKB1+RELA complex induces transcription of AMH [ExTRI, TRRUST; PMID 12917325, 15383177]
NFKB1+RELB complex induces transcription of AMH [ExTRI, TRRUST; PMID 12917325, 15383177]
NFKB2 complex induces transcription of AMH [ExTRI, TRRUST; PMID 12917325, 15383177]
NFKB2+REL complex induces transcription of AMH [ExTRI, TRRUST; PMID 12917325, 15383177]
NFKB2+RELA complex induces transcription of AMH [ExTRI, TRRUST; PMID 12917325, 15383177]
NFKB2+RELB complex induces transcription of AMH [ExTRI, TRRUST; PMID 12917325, 15383177]
REL complex induces transcription of AMH [ExTRI, TRRUST; PMID 12917325, 15383177]
RELA complex induces transcription of AMH [ExTRI, TRRUST; PMID 12917325, 15383177]
RELA+RELB complex induces transcription of AMH [ExTRI, TRRUST; PMID 12917325, 15383177]
RELB complex induces transcription of AMH [ExTRI, TRRUST; PMID 12917325, 15383177]
REL+RELA complex induces transcription of AMH [ExTRI, TRRUST; PMID 12917325, 15383177]
REL+RELB complex induces transcription of AMH [ExTRI, TRRUST; PMID 12917325, 15383177]
SF1 (Splicing factor 1) induces transcription of AMH [TRRUST; PMID 11097782, 9774680]
SOX8 (Transcription factor SOX-8) induces transcription of AMH [ExTRI, NTNU.Curated; PMID 12732652, 14689607]
ESR1 (Estrogen receptor) induces transcription of AMH [ExTRI, TRRUST, DoRothEA confidence D; PMID 13678390]
GLI1 (Transcription activator GLI1) represses transcription of AMH [TFactS; PMID 12444557]
NFKB1 (Nuclear factor NF-kappa-B p105 subunit) induces transcription of AMH [KEGG, TRRUST, DoRothEA confidence A; PMID 15383177]
RELA (Transcription factor p65) induces transcription of AMH [KEGG, TRRUST, DoRothEA confidence A; PMID 15383177]
VDR (Vitamin D3 receptor) induces transcription of AMH [DoRothEA-A, ExTRI, HTRI, HTRIdb, TRRUST, DoRothEA confidence A; PMID 19056816]
Transcription factors without a cited paper, each regulates transcription of AMH: FOXL2 [TFe, DoRothEA confidence A]
Small molecules without a cited paper, each acts on AMH: 444795, 448537 [CancerDrugsDB]
Binding partners, no direction known: PCSK5 [HPRD, SPIKE; PMID 8755541, 16713569]; SRA1 [KEGG]

Intercellular roles and location: extracellular, intracellular, ligand, secreted
SignaLink pathways: TGF